Axis of ageing: telomeres, p53 and mitochondria
Axis of ageing: telomeres, p53 and mitochondria. Ergün Sahin, et al. Nat Rev Mol Cell Biol. ;13(6):397-404. PMC3718675, F2

p53 induced by telomere dysfunction binds to the promoters of PPARγ co-activator 1α (PGC1α) and PGC1β and represses the expression of PGC1A and PGC1B. The repression of both co-activators impairs overall mitochondrial biogenesis and function and leads to defective ATP generation and increased levels of reactive oxygen species (ROS). PGCs are also involved in energy metabolism by regulating different biochemical pathways such as fatty acid oxidation, gluconeogenesis, glucose uptake and oxidation. The compromise in mitochondrial function and other biochemical pathways might equally lead to functional decline in tissue stem cells and post-mitotic tissues and drive ageing. Telomerase reactivation or PGC overexpression can reverse PGC-associated metabolic and mitochondrial changes in mice with established telomere dysfunction. Telomere dysfunction may also lead to compromised mitochondrial function and energy metabolism through other pathways (dashed arrows).
